Protein transport protein HofC homolog (hofC, b0106, UniProt P36646)

Organism: Escherichia coli K-12 MG1655
General function: protein secretion

Gene Ontology:
Function: integral component of membrane; plasma membrane; plasmid maintenance; protein secretion